Protoheme biosynthesis in Streptococcus pneumoniae serotype 2 (strain D39 / NCTC 7466)

Class: Porphyrin-containing compound metabolism

Member: Coproporphyrin III ferrochelatase, gene cpfC (SPD_0895), UniProt Q04KS4, EC 4.99.1.9
  coproporphyrin III + Fe(2+) => Fe-coproporphyrin III + 2 H(+) [RHEA:49572]
  Location: Cytoplasm
  Evidence for the pathway: by sequence model
